HSPA8: innate immunity interactions
Curated in InnateDB. Organism: Homo sapiens.

- ADRB2 interacts with HSPA8 (physical association). coimmunoprecipitation, epithelial cell, embryonic kidney cell line, PMID 23798571
- APP interacts with HSPA8 (physical association). coimmunoprecipitation, brain, PMID 16049941; affinity chromatography technology, PMID 21150129
- CTNNB1 physically interacts with HSPA8 (physical interaction). coimmunoprecipitation, kidney cell line, PMID 15492215
- CXCR4 interacts with HSPA8 (physical association). coimmunoprecipitation, epithelial cell, embryonic kidney cell line, PMID 16365278
- Complex of 16 interactors (physical association). pull down, epithelial cell, embryonic kidney cell line, PMID 21827211
- Complex of 17 interactors (physical association). anti tag coimmunoprecipitation, epithelial cell, embryonic kidney cell line, PMID 21827211
- Complex of 18 interactors (physical association). pull down, epithelial cell, embryonic kidney cell line, PMID 21827211
- EED interacts with HSPA8 (physical association). anti bait coimmunoprecipitation, epithelial cell, prostate gland, PMID 24457600; affinity chromatography technology, PMID 24457600
- HSPA8 interacts with BAG1 (physical association). affinity chromatography technology, PMID 9873016; affinity chromatography technology, PMID 9305631; affinity chromatography technology, PMID 10671488; affinity chromatography technology, PMID 14978028; affinity chromatography technology, PMID 12874020; two hybrid, PMID 25416956
- HSPA8 interacts with CD40 (physical association). pull down, epithelial cell, cervical cancer cell line, PMID 12356871
- HSPA8 interacts with IL16 (physical association; IL16 dna). pull down, T cell, PMID 18097041; affinity chromatography technology, PMID 18097041
- HSPA8 interacts with ISG15 (physical association). affinity chromatography technology, PMID 16815975; affinity chromatography technology, PMID 16009940; unspecified method, epithelial cell, cervical cancer cell line, PMID 16009940
- HSPA8 interacts with KCNH2 (physical association). anti tag coimmunoprecipitation, kidney cell line, PMID 17569659; affinity chromatography technology, PMID 17569659
- HSPA8 physically interacts with IRAK1 (physical interaction). anti tag coimmunoprecipitation, kidney cell line, PMID 15647277
- IL13 interacts with HSPA8 (physical association; IL13 dna). affinity chromatography technology, T cell, T-lymphocyte cell line, PMID 20051514
- IL7R interacts with HSPA8 (physical association). anti bait coimmunoprecipitation, CD4-positive helper T cell, PMID 20167604
- NDUFAF1 physically interacts with HSPA8 (physical interaction). tandem affinity purification, kidney cell line, PMID 17344420
- NLRP12 physically interacts with HSPA8 (physical interaction). anti tag coimmunoprecipitation, monocyte, peripheral blood, PMID 17947705
- SQSTM1 physically interacts with HSPA8 (physical interaction). pull down, epithelial cell, kidney cell line, PMID 14702098
- TSC2 interacts with HSPA8 (physical association). coimmunoprecipitation, kidney cell line, PMID 15963462
- Ubiquitination reaction involving HSPA8 and UBB (ubiquitination reaction). ubiquitinase assay, T cell, T-lymphocyte cell line, PMID 24816145
- ZNF434 interacts with HSPA8 (physical association). anti tag coimmunoprecipitation, epithelial cell, embryonic kidney cell line, PMID 26186194